flavonoid 3',5'-methyltransferase
Rhea reaction RHEA:25633

Enzyme classification: EC 2.1.1.267, flavonoid 3',5'-methyltransferase
Equation: laricitrin + S-adenosyl-L-methionine = syringetin + S-adenosyl-L-homocysteine + H(+)
Participants:
- laricitrin [laricitrin(1−)]: CHEBI:60006; formula C16H11O8, charge -1; SMILES COc1cc(-c2oc3cc(O)cc(O)c3c(=O)c2[O-])cc(O)c1O
- S-adenosyl-L-methionine [S-adenosyl-L-methionine zwitterion]: CHEBI:59789; formula C15H23N6O5S, charge 1; SMILES C[S+](CC[C@H]([NH3+])C(=O)[O-])C[C@H]1O[C@@H](n2cnc3c(N)ncnc32)[C@H](O)[C@@H]1O
- syringetin [syringetin(1−)]: CHEBI:58412; formula C17H13O8, charge -1; SMILES COc1cc(-c2oc3cc(O)cc(O)c3c(=O)c2[O-])cc(OC)c1O
- S-adenosyl-L-homocysteine [S-adenosyl-L-homocysteine zwitterion]: CHEBI:57856; formula C14H20N6O5S, charge 0; SMILES Nc1ncnc2c1ncn2[C@@H]1O[C@H](CSCC[C@H]([NH3+])C(=O)[O-])[C@@H](O)[C@H]1O
- H(+) [hydron]: CHEBI:15378; formula H, charge 1; SMILES [H+]
Reaction SMILES (left to right): COC1=CC(C2=C([O-])C(=O)C3=C(C=C(O)C=C3O)O2)=CC(O)=C1O.C[S+](CC[C@H]([NH3+])C(=O)[O-])C[C@H]1O[C@@H](N2C=NC3=C2N=CN=C3N)[C@H](O)[C@@H]1O>>COC1=CC(C2=C([O-])C(=O)C3=C(C=C(O)C=C3O)O2)=CC(OC)=C1O.NC1=NC=NC2=C1N=CN2[C@@H]1O[C@H](CSCC[C@H]([NH3+])C(=O)[O-])[C@@H](O)[C@H]1O.[H+]
Status: approved, chemically balanced.
Gene Ontology function: GO:0070448 laricitrin 5'-O-methyltransferase activity
Cross-references: MetaCyc RXN-8452; KEGG R06816
Specific form of: a 5'-hydroxy-3'-methoxyflavone + S-adenosyl-L-methionine = a 3',5'-dimethoxyflavone + S-adenosyl-L-homocysteine + H(+) (RHEA:55336)

Enzymes curated in Swiss-Prot (1 proteins, 1 organisms):
- Solanum habrochaites (Wild tomato) (Lycopersicon hirsutum): MOMT1, Myricetin 3'/5'-O-methyltransferase 1 (F2YTN4; physiological direction left-to-right; experimental; PMID:21343428)

Literature: PMID:12482447, PMID:19525322, PMID:21343428
